Pathway figure: Normal GABAergic Inhibition within the Saccade Network and Possible Impairments in Case of Loss of Inhibition: Video Oculography (VOG) Findings
Paper: Altered GABAergic signaling and chloride homeostasis in eye movement circuits during late neurodevelopment: implications for Alzheimer’s disease therapy. Christophe Porcher, et al. Front Pharmacol. 2025;16(NA). PMC12602411, F8

Caption: Normal GABAergic Inhibition within the Saccade Network and Possible Impairments in Case of Loss of Inhibition: Video Oculography (VOG) Findings. Eye position is plotted on the x-axis, and the y-axis depicts the corresponding time in seconds. Black lines indicate the horizontal eye position; green traces illustrate the vertical eye position, and blue dashed lines show the position of the target (desired eye position). (A) Inputs from the posterior parietal cortex (PPC) and frontal cortex (FC), via direct or indirect pathways through the basal ganglia, are sent to the superior colliculus (SC). The SC is a pivotal structure, integrating and relaying commands from the cerebral cortex to the premotor brainstem saccadic nuclei, then to the extrinsic oculomotor muscles (EOM), and influencing the vegetative pupil motor nuclei (VN) and the iris muscles, which are responsible for intrinsic oculomotor function. The cerebellum (CER) exerts a modulatory function and controls the precision of saccades. GABAergic inhibition plays a key role in the control of rapid eye movements (saccades) by modulating the excitability of the involved neural circuits, particularly in the cerebellum, the superior colliculus, and the basal ganglia. Reciprocal GABAergic inhibition between frontal and posterior parietal structures can influence saccade latency by modulating the balance between excitation and inhibition within oculomotor circuits. (B) Loss of GABAergic inhibition alters neural circuits by increasing excitatory output within various cortical and subcortical structures. (A1) VOG record of a normal horizontal saccade trajectory and normal inhibitory control in the (A2) anti-saccade task. (B1) VOG records in the case of loss of GABAergic inhibition show several impairments: Amplitude and gain: Reduced GABAergic inhibition increases the response of cerebellar neurons during saccades, altering their amplitude and directional selectivity (red arrow), Velocity and duration: GABAergic dysfunction in the superior colliculus can decrease peak saccade velocity and prolong their duration (blue arrow), Latency and initiation: The release of tonic GABAergic inhibition (from the basal ganglia to the superior colliculus) is a key trigger for saccade initiation. Excess inhibition delays or prevents saccades, while disinhibition facilitates rapid initiation (purple arrow). (B2) Loss of inhibition in frontal regions leads to errors in anti-saccade tasks
